Reaction: 3-Oxochol-4,22-dien-24-oyl-CoA + H2O <=> (22S)-Hydroxy-3-oxochol-4-en-24-oyl-CoA
KEGG reaction R13469

Equation:
3-Oxochol-4,22-dien-24-oyl-CoA + H2O <=> (22S)-Hydroxy-3-oxochol-4-en-24-oyl-CoA

Compounds:
  H2O (C00001, H2O)
  3-Oxochol-4,22-dien-24-oyl-CoA (C23014, C45H68N7O18P3S)
  (22S)-Hydroxy-3-oxochol-4-en-24-oyl-CoA (C23015, C45H70N7O19P3S)

Orthologs:
  3-oxochol-4,22-dien-24-oyl-CoA hydratase (S-form) (chsH3, K28218)
